MNXR155645: Diacylglycerol kinase(16:0/20:5(5Z,8Z,11Z,14Z,17Z))

Reaction: 1,2-Diacyl-sn-glycerol(16:0/20:5(5Z,8Z,11Z,14Z,17Z)) (MNXM1091517) + ATP (MNXM3) = 1-hexadecanoyl-2-5,8,11,14,17-eicosapentaenoyl-sn-glycerol-3-phosphate (MNXM1093531) + ADP (MNXM40333)
Not balanced or not checked.
Compounds:
- 1,2-Diacyl-sn-glycerol(16:0/20:5(5Z,8Z,11Z,14Z,17Z)) (MNXM1091517; biggM:12dgr160205n3)
- ATP (MNXM3; chebi:30616), C10H12N5O13P3, charge -4, SMILES NC1=NC=NC2=C1N=CN2[C@@H]1O[C@H](COP(=O)([O-])OP(=O)([O-])OP(=O)([O-])[O-])[C@@H](O)[C@H]1O
- 1-hexadecanoyl-2-5,8,11,14,17-eicosapentaenoyl-sn-glycerol-3-phosphate (MNXM1093531; biggM:pa160205n3)
- ADP (MNXM40333; chebi:456216), C10H12N5O10P2, charge -3, SMILES NC1=NC=NC2=C1N=CN2[C@@H]1O[C@H](COP(=O)([O-])OP(=O)([O-])[O-])[C@@H](O)[C@H]1O

The same reaction in each source database:
- BiGG DAGK_PALM_EPA_c (Diacylglycerol kinase(16:0/20:5(5Z,8Z,11Z,14Z,17Z))): ADP C10H12N5O10P2 + H+ + 1-hexadecanoyl-2-5,8,11,14,17-eicosapentaenoyl-sn-glycerol-3-phosphate = ATP C10H12N5O13P3 + 1,2-Diacyl-sn-glycerol(16:0/20:5(5Z,8Z,11Z,14Z,17Z))
